Alpha-ribazole biosynthesis in Corynebacterium glutamicum (strain ATCC 13032 / DSM 20300 / JCM 1318 / BCRC 11384 / CCUG 27702 / LMG 3730 / NBRC 12168 / NCIMB 10025 / NRRL B-2784 / 534)

Class: Nucleoside biosynthesis

Sub-pathway: alpha-ribazole from 5,6-dimethylbenzimidazole
Step 1 of 2: Nicotinate-nucleotide--dimethylbenzimidazole phosphoribosyltransferase, gene cobT (Cgl2200), UniProt Q8NNJ8, EC 2.4.2.21
  5,6-dimethylbenzimidazole + nicotinate beta-D-ribonucleotide = alpha-ribazole 5'-phosphate + nicotinate + H(+) [RHEA:11196]
  Evidence for the pathway: by sequence model
